GIN4 regulon
Candida albicans SC5314, YEASTRACT+

Systematic name: C1_11400C_A
Product: protein kinase
Targets: 179 genes: 0 with DNA binding evidence, 179 with expression evidence, 0 with both
Sign: positive means that the factor raises the gene's expression

Microarray analysis - WT vs TF Deletion (indirect evidence; PMID 22359502). Strain DAY185. Condition: Grown from overnight YPD cultures and inoculated into 50 ml Spider medium at OD 0.2 for 8 hours at 37°C with 220-rpm agitation. Transcription factor gene deletion. Genes positively regulated (64):
ADH1, ADH5, ALS1, ALS3, C1_05160C_A, C1_08350C_A, C1_11320C_A, C2_00940W_A, ZRT3, C2_07630C_A, C3_06860C_A, C5_03510C_A, C6_03370W_A, C7_01510W_A, CHK1, CHT3, CPH2, CRZ2, CR_01440C_A, CSA2, CSH1, ECE1, FDH1, FGR23, FGR41,
GLK1, GNP1, HGT6, HSP104, HWP1, HYR1, IFD6, IFE2, IFF3, PFK1, PFK2, PGA11, PGA16, PGA23, PGA34, PGA48, PIN3, PIR1, PRA1, RBR1, RBT1, RNR22, SAP4, SAP5, SAP6,
SOD5, SOD6, STF2, STP4, TEC1, TPO3, TYE7, UCF1, UME6, XYL2, YHB1, ZRT101, ZRT2, ZSF1

Microarray analysis - WT vs TF Deletion (indirect evidence; PMID 22359502). Strain DAY185. Condition: Grown from overnight YPD cultures and inoculated into 50 ml Spider medium at OD 0.2 for 8 hours at 37°C with 220-rpm agitation. Transcription factor gene deletion. Genes negatively regulated (115):
AGP2, ALS2, ALS7, ARG81, ARO8, ARO9, BCR1, C1_12910W_A, C2_08990C_A, C3_00170C_A, C4_00860C_A, C4_01710C_A, C4_03130W_A, C4_04250W_A, C5_00040C_A, C5_05210W_A, C6_00080C_A, C6_04100W_A, C6_04420W_A, C7_00310C_A, C7_04320W_A, CAS5, CBK1, CDR1, CDR2,
CHS1, CHT1, CNB1, CPH1, CRH11, CRZ1, GPI15, CZF1, DCW1, DFG5, ECM331, EFG1, ERG1, ERG11, ERG6, FAV2, FBP1, FGR6-4, FLO8, FLO9, GCN4, GIN4, GPI8, GSC1, GSL1,
HOG1, HSP90, HTA2, IRE1, KGD1, MAE1, MET10, MID1, MKC1, PDR16, PEP12, PGA1, PGA13, PGA14, PGA17, PGA25, PGA27, PGA31, PGA32, PGA33, PGA38, PGA41, PGA43, PGA45, PGA52,
PGA53, PGA54, PGA56, PGA57, PGA58, PGA59, PGA6, PGA62, PGA63, PGA7, PHR1, PHR2, PLB4.5, PMT1, PMT4, RBD1, RBR2, RBT5, RLM1, SAP10, SAP9, SCW11, SCW4, SKO1, SMF3,
SNF5, SPT14, SSK2, SUN41, SYN8, TOR1, TRR1, TRX1, TUP1, UTR2, VPS17, VPS28, YWP1, ZCF28, ZCF8
